# 3-Iodo-L-tyrosine + 3,5-Diiodo-L-tyrosine + Hydrogen peroxide <=> Triiodothyronine + Dehydroalanine + 2 H2O
KEGG reaction R03953

[Equation]
3-Iodo-L-tyrosine + 3,5-Diiodo-L-tyrosine + Hydrogen peroxide <=> Triiodothyronine + Dehydroalanine + 2 H2O

[Compounds]
H2O (C00001, H2O)
Hydrogen peroxide (C00027, H2O2)
3,5-Diiodo-L-tyrosine (C01060, C9H9I2NO3)
Dehydroalanine (C02218, C3H5NO2)
Triiodothyronine (C02465, C15H12I3NO4)
3-Iodo-L-tyrosine (C02515, C9H10INO3)

[Substrate-product pairs]
3,5-Diiodo-L-tyrosine / Triiodothyronine (RC00878)
Dehydroalanine / 3-Iodo-L-tyrosine (RC01037)

[Pathways]
Tyrosine metabolism (map00350)
Metabolic pathways (map01100)

[Modules]
Thyroid hormone biosynthesis, tyrosine => triiodothyronine/thyroxine (M00043)

[Enzymes]
iodide peroxidase (EC 1.11.1.8)

[Orthologs]
thyroid peroxidase (TPO, K00431): human TPO

[Comment]
thyroid peroxidase, TPO
reaction on thyroglobulin (see R08522)
